α-amyrin biosynthesis (MetaCyc pathway)

1 reaction in ModelSEED biochemistry, ordered through shared intermediates.

1. Squalene 2,3-oxide => alpha-Amyrin
  (3S)-2,3-epoxy-2,3-dihydrosqualene mutase (cyclizing, alpha-amyrin-forming), rxn04332; EC 5.4.99.40

Classes: Triterpenoid Biosynthesis; Metabolic Clusters; Terpenoid Biosynthesis; Secondary Metabolite Biosynthesis

Contained in: mangrove triterpenoid biosynthesis; pentacyclic triterpene biosynthesis